MNXR172843: 4-hydroxy-tetrahydrodipicolinate reductase

Reaction: NADH (MNXM10) + DHPR (MNXM1100186) = Enzyme-NADH complex (MNXM1100187)
Not balanced or not checked.
Compounds:
- NADH (MNXM10; chebi:57945), C21H27N7O14P2, charge -2, SMILES NC(=O)C1=CN([C@@H]2O[C@H](COP(=O)([O-])OP(=O)([O-])OC[C@H]3O[C@@H](N4C=NC5=C4N=CN=C5N)[C@H](O)[C@@H]3O)[C@@H](O)[C@H]2O)C=CC1
- DHPR (MNXM1100186; sabiorkM:31077)
- Enzyme-NADH complex (MNXM1100187; sabiorkM:31078)
EC numbers: 1.17.1.8 (4-hydroxy-tetrahydrodipicolinate reductase)

The same reaction in each source database:
- SABIO-RK 15059: NADH + DHPR = Enzyme-NADH complex
